Organism: Homo sapiens
Assembly: Homo 24-mer

Components:
1. iron cation (CHEBI:24875), 48 copies
2. FTH1 (Ferritin heavy chain, UniProt P02794), 24 copies

EC: 1.16.3.1
Rhea reactions: RHEA:11148
PDB structures: 2FFX, 6TS0, 6TR9, 1FHA, 6TS1, 6TSF, 6TSA, 6WX6, 9BPI, 2CHI, 2CN7, 2CLU, 4OYN, 2IU2, 4DZ0, 3AJQ, 3AJO, 3ES3, 4DYZ, 4Y08, 4YKH, 5CMR, 4ZJK, 5JKK, 5CMQ, 5JKL, 5UP7, 5N26, 6J4A, 6J7G, 6H6U, 6H6T, 5XB1, 6KE2, 6JPS, 6KE4, 6M54, 6WYH, 6M52, 6WYG, 6WYF, 6Z9E, 6Z9F, 7A6A, 7GJK, 7JGM, 7K26, 7K3V, 7JGP, 7K3W, 7R5O, 7ZG7, 8A2M, 8B7O, 8AAV, 8A5N, 8CPM, 8WIE, 8W92, 8WB3, 9JQD, 9JQB, 9JQC, 9KAY, 9JIU, 9EQC, 4DYY, 2CEI, 2CIH, 2FHA, 2CN6, 2Z6M, 3AJP, 3ERZ, 4DYX, 5LG8, 5JKM, 5N27, 5UP8, 6FTV, 6B8G, 6B8F, 5YI5, 5VTD, 5UP9, 6IPQ, 6JOB, 9JQE, 7A6B, 7CK8, 7CK9, 7JGQ, 7JGO, 7JGN, 7JGL, 6TSJ, 7PF1, 7VD8, 7V66, 7RRP, 6Z6U, 8CPW, 8CPT, 8CPS, 8DHX, 8DNP, 8F49, 8HHS, 8CPX, 8CPV, 8CPU, 8F4L, 8J9L, 8PP3, 9BPK, 8WIQ, 8PP5, 8PP4, 8J9M, 8JAI, 8PP2, 8KFD, 8WJF, 8XWB, 8Y6F, 9JGP, 9JGO, 9HQ6
EMDB maps: EMD-11121, EMD-11669, EMD-13364, EMD-14705, EMD-22657, EMD-22658, EMD-16786, EMD-16785, EMD-16788, EMD-16787, EMD-31910, EMD-31736, EMD-24665, EMD-27437, EMD-32695, EMD-52339, EMD-32703, EMD-37566, EMD-37578, EMD-61728, EMD-62216, EMD-61729, EMD-61727, EMD-61726, EMD-11122, EMD-11668, EMD-14332, EMD-16783, EMD-16784, EMD-16789, EMD-21951, EMD-27576
Evidence: physical interaction evidence used in manual assertion (ECO:0000353); emdb:EMD-11103
References: PMID 9159481, PMID 33260500, PMID 33864445, PMID 16790936, PMID 30325535

Complex: Nuclear Ferritin complex, FTH1
Complex Portal accession: CPX-26689
Also called: FTH complex; FTHL6 complex; Ferritin heavy chain complex; FTH1 complex

Complex is critical for storing and releasing iron in a controlled manner, thereby maintaining iron homeostasis and protecting cells from oxidative damage. Intracellularly, it preserves iron in a non-toxic, soluble, and readily available form, but ferritin is also found in circulation, particularly in the serum, where its level reflects body iron stores. Complex contains a metal-binding ferroxidase center that catalyzes the oxidation of Fe2+ to Fe3+, allowing iron to be safely stored inside the ferritin cavity. This heavy-chain-rich complex supports rapid iron oxidation and detoxification, whereas complexes containing both heavy and light chains favor long-term iron mineral storage (CPX-26673). In the nucleus, heavy-chain ferritin helps protect DNA and chromatin from iron-mediated oxidative damage while maintaining local iron balance. Ferritin degradation enables the cell to reutilize stored iron and occurs primarily through ferritinophagy, a selective form of autophagy mediated by the cargo receptor NCOA4 (see complex CPX-14323).

Properties: Nuclear ferritin is composed solely of heavy chains. The 24 protein subunits are arranged symmetrically to form an outer shell containing six hydrophobic and eight hydrophilic channels, which enable Fe2+/Fe3+ ions, oxidants, reductants, and chelators to access the interior of the ferritin molecule. These channels act as controlled gateways for iron ions and small molecules, maintaining both permeability and structural stability. Each FTH1 subunit houses a di-iron ferroxidase center that catalyzes the oxidation of Fe2+ to Fe3+, facilitating the formation of an internal ferric oxide mineral core capable of storing up to approximately 4,500 iron atoms in a safe, bioavailable form.

Gene Ontology: intracellular iron ion homeostasis (GO:0006879); ferroxidase activity (GO:0004322); iron ion sequestering activity (GO:0140315); ferritin complex (GO:0070288)